Automatic matches of the figure's words to Homo sapiens gene names (unchecked): CTNNB1, TGFB1, TPM1, APC

Caption: MiR-29c alleviates renal fibrosis via TPM1-mediated suppression of the Wnt/β-catenin pathway. In UUO model and in TGF-β1-treated NRK-49F cells, miR-29c expression is inhibited by TGFβ1 via the Wnt/β-catenin signaling. Meanwhile, miR-29c is able to inhibit the Wnt/β-catenin pathway by suppressing TPM1 expression.
Paper: The MicroRNA MiR-29c Alleviates Renal Fibrosis via TPM1-Mediated Suppression of the Wnt/β-Catenin Pathway. Huiya Huang, et al. Front Physiol. 2020;11:331. PMC7171049, FIGURE 6
Pathway figure: MiR-29c alleviates renal fibrosis via TPM1-mediated suppression of the Wnt/Beta-catenin pathway
